Pathway figure: TSG-6 Inhibits the NFKB Signaling Pathway and Promotes the Odontogenic Differentiation of Dental Pulp Stem Cells via CD44 in an Inflammatory Environment
Paper: TSG-6 Inhibits the NF-κB Signaling Pathway and Promotes the Odontogenic Differentiation of Dental Pulp Stem Cells via CD44 in an Inflammatory Environment. Ying Wang, et al. Biomolecules. 2024 Mar;14(3). PMC10968114, F6
Candidate Homo sapiens genes, from OCR of the figure and alias matching: CD44, RUNX2, DSPP

Caption: Summary. Pre-treatment of dental pulp stem cells (DPSCs) with tumor necrosis factor induced protein-6 (TSG-6) overcomes the differentiation inhibition induced by high concentrations of tumor necrosis factor-alpha (TNF-α). TSG-6 inhibits the nuclear factor kappa B (NF-κB) signaling pathway by binding to CD44 and drives the odonto/osteogenic differentiation of DPSCs
